Organism: Homo sapiens

Components:
1. EIF4E2 (Eukaryotic translation initiation factor 4E type 2, UniProt O60573)
2. GIGYF1 (GRB10-interacting GYF protein 1, UniProt O75420)
3. DDX6 (Probable ATP-dependent RNA helicase DDX6, UniProt P26196)

PDB structures: 5nvk
hu.MAP: huMAP3_02050.1, huMAP3_00770.1
Evidence: biological system reconstruction evidence based on inference from background scientific knowledge used in manual assertion (ECO:0005547)
References: PMID 33053355, PMID 28698298

Complex: 4EHP-GIGYF1 co-translational mRNA decay complex, DDX6 variant
Complex Portal accession: CPX-2342
Also called: 4EHP-GYF1 cap-binding complex

Triggers the co-translational decay of damaged or improperly processed mRNAs and induce decay of mRNAs with disturbed elongation. The RNase helicase DDX6 acts to recruit 4EHP-GIGYF1 to bind the the mRNA molecules.

Gene Ontology: mRNA binding (GO:0003729); pre-mRNA catabolic process (GO:1990261)